Organism: Hamiltonella defensa subsp. Acyrthosiphon pisum (strain 5AT)

Member: Bifunctional protein FolD, gene folD (HDEF_1897), UniProt C4K7E4, EC 1.5.1.5, 3.5.4.9
  (6R)-5,10-methylene-5,6,7,8-tetrahydrofolate + NADP(+) = (6R)-5,10-methenyltetrahydrofolate + NADPH [RHEA:22812]
  (6R)-5,10-methenyltetrahydrofolate + H2O = (6R)-10-formyltetrahydrofolate + H(+) [RHEA:23700]
  Function: Catalyzes the oxidation of 5,10-methylenetetrahydrofolate to 5,10-methenyltetrahydrofolate and then the hydrolysis of 5,10-methenyltetrahydrofolate to 10-formyltetrahydrofolate.
  Evidence for the pathway: by sequence model

Pathway: tetrahydrofolate interconversion (one-carbon metabolism) in Hamiltonella defensa subsp. Acyrthosiphon pisum (strain 5AT).
